Type: protein
Organism: Homo sapiens

Curated causal relations that act on it:
1. CALM1 (Calmodulin-1) up-regulates [this protein] by binding.
  Evidence (PMID 11015200; Homo sapiens): The calmodulin-binding region is located between amino acids 51 and 96
2. CALM2 (Calmodulin-2) up-regulates [this protein] by binding.
  Evidence (PMID 11015200; Homo sapiens): The calmodulin-binding region is located between amino acids 51 and 96
3. CALM3 (Calmodulin-3) up-regulates [this protein] by binding.
  Evidence (PMID 11015200; Homo sapiens): The calmodulin-binding region is located between amino acids 51 and 96
4. AMPK (complex: PRKAB2, PRKAG1, PRKAA2, PRKAA1, PRKAG3, PRKAG2, PRKAB1) up-regulates [this protein] by phosphorylation at Ser398 (DSLPSSPsSATPHSQ).
  Evidence (PMID 22669845; Homo sapiens): In response to genotoxic stress, [this protein] was activated by ampk (adenosine monophosphate-activated protein kinase)-mediated phosphorylation on serine 398. Activated [this protein] phosphorylated eef2 and induced a temporary ribosomal slowdown at the stage of elongation
5. PRKAA1 (5'-AMP-activated protein kinase catalytic subunit alpha-1) up-regulates the activity of [this protein] by phosphorylation at Ser398 (DSLPSSPsSATPHSQ).
  Evidence (PMID 14709557; in vitro): Stimulation of the AMP-activated Protein Kinase Leads to Activation of [this protein] and to Its Phosphorylation at a Novel Site, Serine 398. phosphorylation of eEF2 kinase at Ser-398 leads to an increase in its activity.
6. PRKAA1 (5'-AMP-activated protein kinase catalytic subunit alpha-1) up-regulates [this protein] by phosphorylation at Ser398 (DSLPSSPsSATPHSQ); acting in AMPK.
  Evidence (PMID 22669845; Homo sapiens): In response to genotoxic stress, [this protein] was activated by ampk (adenosine monophosphate-activated protein kinase)-mediated phosphorylation on serine 398. Activated [this protein] phosphorylated eef2 and induced a temporary ribosomal slowdown at the stage of elongation
7. PRKAA2 (5'-AMP-activated protein kinase catalytic subunit alpha-2) up-regulates the activity of [this protein] by phosphorylation at Ser398 (DSLPSSPsSATPHSQ).
  Evidence (PMID 14709557; in vitro): Stimulation of the AMP-activated Protein Kinase Leads to Activation of [this protein] and to Its Phosphorylation at a Novel Site, Serine 398. phosphorylation of eEF2 kinase at Ser-398 leads to an increase in its activity.
8. PRKACA (cAMP-dependent protein kinase catalytic subunit alpha) up-regulates the activity of [this protein] by phosphorylation at Ser366 (SPQVRTLsGSRPPLL), Ser500 (RLHLPRAsAVALEVQ).
  Evidence (PMID 11171059; in vitro): EEF-2K can be phosphorylated in vitro by cAMP-dependent protein kinase (PKA) and that this induces significant Ca(2+)/calmodulin (CaM)-independent eEF-2K activity. sites of phosphorylation were Ser-365 and Ser-499
9. TRPM7 (Transient receptor potential cation channel subfamily M member 7) up-regulates the activity of [this protein] by phosphorylation at Ser78 (SSGSPANsFHFKEAW).
  Evidence (PMID 21112387; Homo sapiens, HEK-293 cell): TRPM7 interacts with, and phosphorylates mouse eEF2-k at serine site 77
10. CDK1 (Cyclin-dependent kinase 1) down-regulates [this protein] by phosphorylation at Ser359 (GTEEKCGsPQVRTLS).
  Evidence (PMID 18337751; Homo sapiens): Phosphorylation at ser359 inhibits [this protein] activity even at high calcium concentrations. we demonstrate that cdc2 contributes to controlling eef2 phosphorylation in cells. inactivation of [this protein] by cdc2 may serve to keep eef2 active during mitosis
11. [this protein] ([this protein]) down-regulates [this protein] by phosphorylation at Ser445 (SGDSGYPsEKRGELD).
  Evidence (PMID 22669845; Homo sapiens): The combination of [this protein] autophosphorylation (targeting ser445) and a yet to be identified kinase (targeting ser441) would be needed to generate the [this protein] phosphodegron specifically in response to dna damage.
12. MAPK13 (Mitogen-activated protein kinase 13) down-regulates the activity of [this protein] by phosphorylation at Ser359 (GTEEKCGsPQVRTLS), Ser396 (TFDSLPSsPSSATPH).
  Evidence (PMID 11500363; Homo sapiens, muscle, skeletal muscle): Sapk4/p38delta phosphorylated [this protein] at ser359 in vitro, causing its inactivation.
  Evidence (PMID 11500363; in vitro): eEF2 kinase is phosphorylated and inhibited by SAPK4/p38delta. [this protein][S359A] was phosphorylated (presumably at Ser396) by the high concentrations of SAPK4/p38 used in this experiment. However, the inhibition of [this protein] under these conditions was reduced from 82% in the wild-type enzyme to 19% in [this protein][S359A]
13. MAPK13 (Mitogen-activated protein kinase 13) down-regulates [this protein] by phosphorylation at Ser359 (GTEEKCGsPQVRTLS).
  Evidence (PMID 18337751; Homo sapiens): The phosphorylation of [this protein] at ser359 is of particular interest. First, the phosphorylation of this site strongly decreases the activity of [this protein] even at high calcium concentrations (knebel et al, 2001), that is, desensitizes [this protein] to the activating effects of elevated ca2+ levels. third, although p38 map kinase (also termed sapk4 can phosphorylate ser359 in vitro (knebel et al, 2001), this enzyme is not known to be active basally or to be regulated by amino acids.
14. MAPK14 (Mitogen-activated protein kinase 14) down-regulates the activity of [this protein] by phosphorylation at Ser396 (TFDSLPSsPSSATPH).
  Evidence (PMID 12171600; in vitro): Inhibition of eEF2 kinase resulting from phosphorylation of Ser-396 by SAPK2a p38 was approx.25%.
15. PRKAA1 (5'-AMP-activated protein kinase catalytic subunit alpha-1) down-regulates the activity of [this protein] by phosphorylation at Ser366 (SPQVRTLsGSRPPLL), Ser78 (SSGSPANsFHFKEAW).
  Evidence (PMID 14709557; in vitro): AMPK can phosphorylate three sites in eEF2 kinase in vitro. Of these, Ser-398 appears to be more efficiently phosphorylated than either Ser-78 or Ser-366. Ser-78 and Ser-366 do not appear to be phosphorylated by AMPK within cells. Ser-366 serves to decrease the activity of eEF2 kinase
16. PRKAA2 (5'-AMP-activated protein kinase catalytic subunit alpha-2) down-regulates the activity of [this protein] by phosphorylation at Ser366 (SPQVRTLsGSRPPLL), Ser78 (SSGSPANsFHFKEAW).
  Evidence (PMID 14709557; in vitro): AMPK can phosphorylate three sites in eEF2 kinase in vitro. Of these, Ser-398 appears to be more efficiently phosphorylated than either Ser-78 or Ser-366. Ser-78 and Ser-366 do not appear to be phosphorylated by AMPK within cells. Ser-366 serves to decrease the activity of eEF2 kinase
17. RPS6K (protein family: RPS6KA5, RPS6KA4, RPS6KA3, RPS6KA2, RPS6KA1) down-regulates the activity of [this protein] by phosphorylation at Ser366 (SPQVRTLsGSRPPLL).
  Evidence (PMID 11500364; Homo sapiens): We show that two such kinases, p70 s6 kinase (regulated via mtor) and p90(rsk1) (activated by erk), phosphorylate [this protein] at a conserved serine and inhibit its activity
18. RPS6KA1 (Ribosomal protein S6 kinase alpha-1) down-regulates the activity of [this protein] by phosphorylation at Ser366 (SPQVRTLsGSRPPLL).
  Evidence (PMID 11500364; Homo sapiens, embryonic cell line): We show that two such kinases, p70 s6 kinase (regulated via mtor) and p90(rsk1) (activated by erk), phosphorylate [this protein] at a conserved serine and inhibit its activity
19. RPS6KB1 (Ribosomal protein S6 kinase beta-1) down-regulates the activity of [this protein] by phosphorylation at Ser366 (SPQVRTLsGSRPPLL).
  Evidence (PMID 11500364; Homo sapiens): We show that two such kinases, p70 s6 kinase (regulated via mtor) and p90(rsk1) (activated by erk), phosphorylate [this protein] at a conserved serine and inhibit its activity
20. mTORC1 (complex: MTOR, RPTOR, DEPTOR, AKT1S1, MLST8) down-regulates the activity of [this protein] by phosphorylation at Tyr69 (NLTKSERySSSGSPA), Ser72 (KSERYSSsGSPANSF), Ser74 (ERYSSSGsPANSFHF), Ser70 (LTKSERYsSSGSPAN).
  Evidence (PMID 35513296; Homo sapiens, MCF-7 cell): Our phosphoproteomics analysis add to this body of knowledge as it indicates that mTORC1 modulates additional phosphorylation sites in [this protein], such as Y69, S70, S72, and S74, which is consistent with our previous findings
21. p38 (protein family: MAPK13, MAPK12, MAPK11, MAPK14) down-regulates the activity of [this protein] by phosphorylation.
  Evidence (PMID 12171600; in vitro; inferred from 70% family members): Inhibition of eEF2 kinase resulting from phosphorylation of Ser-396 by SAPK2a p38 was approx.25%.
22. FBXW11 (F-box/WD repeat-containing protein 11) down-regulates [this protein] by ubiquitination; target modified by phosphorylation:Ser441;Ser445.
  Evidence (PMID 22669845; Homo sapiens): [this protein] was degraded by the ubiquitin-proteasome system through the ubiquitin ligase scf(__trcp) (skp1-cul1-f-box protein, __-transducin repeat-containing protein) to enable rapid resumption of translation elongation. This event required autophosphorylation of [this protein] on a canonical __trcp-binding domain
23. MAPK12 (Mitogen-activated protein kinase 12) acts, with unknown effect, on [this protein] by phosphorylation at Ser396 (TFDSLPSsPSSATPH).
  Evidence (PMID 12171600; in vitro): We have also shown that JNK11, JNK22 and SAPK3 p38 phosphorylate eEF2 kinase very poorly at Ser-396
24. MAPKAPK2 (MAP kinase-activated protein kinase 2) acts, with unknown effect, on [this protein] by phosphorylation at Ser377 (PPLLRPLsENSGDEN).
  Evidence (PMID 12171600; in vitro): Identification of Ser-377 as the site on eEF2 kinase phosphorylated in vitro by MAPKAP-K2, MAPKAP-K3 and MAPKAP-K5. Maximal phosphorylation of eEF2 kinase by MAPKAP-K2 (Figure 5) or MAPKAP-K5 (results not shown) had no effect on its activity.
25. MAPKAPK3 (MAP kinase-activated protein kinase 3) acts, with unknown effect, on [this protein] by phosphorylation at Ser377 (PPLLRPLsENSGDEN).
  Evidence (PMID 12171600; in vitro): Identification of Ser-377 as the site on eEF2 kinase phosphorylated in vitro by MAPKAP-K2, MAPKAP-K3 and MAPKAP-K5. Maximal phosphorylation of eEF2 kinase by MAPKAP-K2 (Figure 5) or MAPKAP-K5 (results not shown) had no effect on its activity.
26. MAPKAPK5 (MAP kinase-activated protein kinase 5) acts, with unknown effect, on [this protein] by phosphorylation at Ser377 (PPLLRPLsENSGDEN).
  Evidence (PMID 12171600; in vitro): Identification of Ser-377 as the site on eEF2 kinase phosphorylated in vitro by MAPKAP-K2, MAPKAP-K3 and MAPKAP-K5. Maximal phosphorylation of eEF2 kinase by MAPKAP-K2 (Figure 5) or MAPKAP-K5 (results not shown) had no effect on its activity.

Regulated entity: EEF2K
Identifier: O00418
Protein name: Eukaryotic elongation factor 2 kinase